Sulfite metabolism in Streptomyces coelicolor A3(2)
Subsystem of Sco-GEM, a genome-scale metabolic model of Streptomyces coelicolor A3(2). It holds 1 reaction and 2 genes.
The model file names no subsystems; reactions are grouped by the subsystem or pathway that their identifiers have in BiGG, VMH, KEGG or MetaCyc, so a group may be only a fragment of its pathway.

1. thiosulfate sulfurtransferase;thiosulfate-sulfurtransferase;thiosulfite-cleaving enzyme (CYANST), EC 2.8.1.1
   Hydrogen cyanide + Thiosulfate -> 2 H+ + Sulfite + Thiocyanate  (cytoplasm)
   Genes: SCO5854 or SCO4164

Genes: SCO5854, SCO4164